Ortholog: protein phosphatase 1 regulatory subunit 1C
KEGG ortholog K17549
Symbol: PPP1R1C

## Functional classification
  KEGG Orthology (KO) > Brite Hierarchies > Protein families: metabolism > Protein phosphatases and associated proteins
  Protein phosphatases and associated proteins > Protein serine/threonine phosphatases > Phosphoprotein phosphatases (PPPs) > Protein phosphatase-1 > PP1-interacting proteins (PIPs)

## Genes in model organisms
  Homo sapiens (human): PPP1R1C
  Mus musculus (house mouse): Ppp1r1c
  Rattus norvegicus (rat): Ppp1r1c
  Danio rerio (zebrafish): ppp1r1c

## Cross-references
  GO: 0004864

## References
  Wang X et al. IPP5, a novel protein inhibitor of protein phosphatase 1, promotes G1/S progression in a Thr-40-dependent manner. J Biol Chem 283:12076-84 (2008) doi:10.1074/jbc.M801571200
